Biosynthesis of cytolysin ClyLl, cytolysin ClyLs in Plasmid pAD1

Organism: Plasmid pAD1 (NCBI taxon 2520)
Biosynthetic class: ribosomal, RiPP (RiPP type Lanthipeptide)
Locus: L37110.1
Annotation: completeness unknown, quality questionable.

Compounds
- cytolysin ClyLl: bioactivity: antibacterial, cytotoxic
- cytolysin ClyLs: bioactivity: antibacterial, cytotoxic

Genes, in cluster order
- clyLl (AAA62648.1; 68 aa, + strand)
- clyLs (AAA62649.1; 63 aa, + strand)
- clyM (AAA62650.1; 993 aa, + strand). predicted role: biosynthetic; domains DUF4135, LANC_like
- clyB (AAA62651.1; 714 aa, + strand). predicted role: transport; domains Peptidase_C39
- clyA (AAA62652.1; 412 aa, + strand). predicted role: biosynthetic, additional; domains Peptidase_S8

References: PMID 7961506